Text mining of the figure suggests these Homo sapiens genes: ABCA1, ELK1, ABCG1

Caption: The role of ATP-binding cassette transporter protein G1 in AS. Asprosin inhibits macrophage lipid accumulation and reduces the atherosclerotic load by up-regulating ABCA1 and ABCG1 expression through the p38/Elk-1 pathway
Paper: Cyanidin-3-glucoside: targeting atherosclerosis through gut microbiota and anti-inflammation. Zihan Tang, et al. Front Nutr. 2025;12(NA). PMC12256495, F7
Pathway figure: ATP-binding cassette transporter protein G1 in AS
